L-tryptophan degradation via kynurenine pathway in Mus musculus (Mouse)

Class: Amino-acid degradation

Sub-pathway: L-kynurenine from L-tryptophan
Step 1 of 2: Indoleamine 2,3-dioxygenase 2, gene Ido2, UniProt Q8R0V5, EC 1.13.11.-
  L-tryptophan + O2 = N-formyl-L-kynurenine [RHEA:24536] PMID:17499941
  Cofactors: heme
  Regulation: Activity is inhibited by D-1MT (1-methyl-D-tryptophan) and MTH-trp (methylthiohydantoin-DL-tryptophan) but not L-1MT (1-methyl-L-tryptophan).
  Function: Catalyzes the first and rate-limiting step in the kynurenine pathway of tryptophan catabolism (PubMed:17499941). Involved in immune regulation (PubMed:25477879).
Step 1 of 2: Tryptophan 2,3-dioxygenase, gene Tdo2, UniProt P48776, EC 1.13.11.11
  L-tryptophan + O2 = N-formyl-L-kynurenine [RHEA:24536]
  Cofactors: heme
  Function: Heme-dependent dioxygenase that catalyzes the oxidative cleavage of the L-tryptophan (L-Trp) pyrrole ring and converts L-tryptophan to N-formyl-L-kynurenine. Catalyzes the oxidative cleavage of the indole moiety.
  Evidence for the pathway: by sequence model
Step 2 of 2: Kynurenine formamidase, gene Afmid, UniProt Q8K4H1, EC 3.5.1.9
  N-formyl-L-kynurenine + H2O = L-kynurenine + formate + H(+) [RHEA:13009]
  Location: Cytoplasm, cytosol. Nucleus
  Evidence for the pathway: by sequence model
